Regulator: STAP1 (signal transducing adaptor family member 1)
Species: Homo sapiens
Database: CollecTRI2
Regulator class: other regulator or complex
Content: signed links from curated resources and from text mining of abstracts (ExTRI2); counts in brackets are statements of an increase or a decrease

Activated targets (1):
- NOS2 (nitric oxide synthase 2): GOA
